Pentalenolactone E (cpd31081) in ModelSEED biochemistry

formula C15H17O4, charge -1, mass 262.1205; SMILES C=C1C(=O)OC[C@H]2C(C(=O)[O-])=C[C@@H]3CC(C)(C)C[C@@]132; InChIKey VDWJABPVVAYLBS-BPYAMOTFSA-M

KEGG C20398

Formed in:
- O2 + 2-Oxoglutarate + Pentalenolactone D => H2O + CO2 + Succinate + Pentalenolactone E (rxn40034, EC 1.14.11.36)
Consumed in:
- O2 + 2-Oxoglutarate + Pentalenolactone E => CO2 + Succinate + Pentalenolactone F (rxn40035)